Muc5ac
Organism: Mus musculus

Ligands in cell-cell communication lists:
1. Tff1 (Trefoil factor 1): listed by LIANA mouse consensus